Lysophospholipid
KEGG compound C06254

Properties
Formula: C4H7O7PR2

Reactions
Phospholipid + 1,2-Diacyl-sn-glycerol <=> Lysophospholipid + Triacylglycerol (R05333, EC 2.3.1.158)

Pathways
Inflammatory mediator regulation of TRP channels (map04750)

Comment
Generic compound in reaction hierarchy

Cross-references
PubChem: 8493
